MNXR161040: Phospholipase A2(C18:1,C18:1)

Reaction: Lysophosphatidyl choline(plasmodium,C18:1) + (9Z)-octadecenoate = Phosphatidyl choline(plasmodium,C18:1,C18:1) + H2O
Not balanced or not checked.
Compounds:
- Lysophosphatidyl choline(plasmodium,C18:1) (MNXM1093303; biggM:lpchol_pf_18_1)
- (9Z)-octadecenoate (MNXM1364393; chebi:30823), C18H33O2, charge -1, SMILES CCCCCCCC/C=C\CCCCCCCC(=O)[O-]
- Phosphatidyl choline(plasmodium,C18:1,C18:1) (MNXM1093830; biggM:pchol_pf_18_1_18_1)
- H2O (WATER; mnx:WATER), H2O, charge 0, SMILES [H]O[H]

The same reaction in each source database:
- BiGG PLA2_2_18_1_18_3 (Phospholipase A2(C18:1,C18:1)): H+ + Octadecenoate (n-C18:1) + Lysophosphatidyl choline(plasmodium,C18:1) = H2O H2O + Phosphatidyl choline(plasmodium,C18:1,C18:1)
